Type: complex
Organism: Homo sapiens

Curated causal relations that act on it:
ECM (stimulus) up-regulates [this complex].
  Evidence (PMID 30889378; Homo sapiens): Upon binding to the extracellular matrix (ECM), the integrins organize the cytoskeleton and activate intracellular signaling, regulating complex cellular behaviors, including survival, proliferation, migration, and various cell fate transitions

Kindlin (protein family: FERMT3, FERMT2, FERMT1) up-regulates the activity of [this complex] by binding.
  Evidence (PMID 29544897; Homo sapiens): Kindlins bind with β-integrin cytoplasmic tails and execute broad biological functions including directed cell migration, proliferation, differentiation and survival.

Laminin-5 (complex: LAMB3, LAMC2, LAMA3) up-regulates the activity of [this complex] by binding.
  Evidence (PMID 2032285): Epiligrin, a new cell adhesion ligand for integrin alpha 3 beta 1 in epithelial basement membranes.

SDC1 (Syndecan-1) up-regulates the activity of [this complex] by binding.
  Evidence (PMID 26350464; Homo sapiens): We find that sites in the extracellular domains of Sdc1 and Sdc4 are responsible for capturing HER2 and EGFR, respectively, along with the α3β1 integrin. This ternary receptor complex docks with the α6β4 integrin via its cytoplasmic link with the syndecan, leading to β4 phosphorylation and downstream signaling

SDC4 (Syndecan-4) up-regulates the activity of [this complex] by binding.
  Evidence (PMID 26350464; Homo sapiens): We find that sites in the extracellular domains of Sdc1 and Sdc4 are responsible for capturing HER2 and EGFR, respectively, along with the α3β1 integrin. This ternary receptor complex docks with the α6β4 integrin via its cytoplasmic link with the syndecan, leading to β4 phosphorylation and downstream signaling

TGFBI (Transforming growth factor-beta-induced protein ig-h3) up-regulates the activity of [this complex] by binding.
  Evidence (PMID 10906123; Mus musculus, retina): In addition, we demonstrated the functional receptor for betaig-h3 is alpha(3)beta(1) integrin. These results, therefore, establish the essential motifs within the 2nd and the 4th domains of betaig-h3, which interact with alpha(3)beta(1) integrin to mediate HCE cell adhesion to betaig-h3 and suggest that other proteins containing Asp-Ile in their fas-1 domains could possibly function as cell adhesion molecules.
  Evidence (PMID 26387839): BIGH3 binds molecules of the ECM, including fibronectin, laminin and different collagens ( Hashimoto et al., 1997 ; Hanssen et al., 2003) and serves as a ligand for several integrins BIGH3 has been shown to interact with α3β1, αvβ3, αvβ5, α1β1, α6β4 and α7β1 integrin heterodimers

TLN1 (Talin-1) up-regulates the activity of [this complex] by binding.
  Evidence (PMID 19118207; Mus musculus, blood platelet): Over the past 10 years, the binding of talin to the cytoplasmic tail of integrin-β subunits has been established to have a key role in integrin activation. Binding of the phosphotyrosinebinding (PTB)-domain-like subdomain of the protein 4.1, ezrin, radixin, moesin (FERM) domain of talin to the conserved WxxxNP(I/L)Y motif of the β-integrin tail permits additional weaker interactions between talin and the membrane-proximal region of the tail that trigger integrin activation, probably through the disruption of inhibitory interactions between α- and β-subunit cytoplasmic tails.

DOK1 (Docking protein 1) down-regulates the activity of [this complex] by binding.
  Evidence (PMID 19118207; Homo sapiens): Integrins also bind to many PTBdomain-containing proteins (Calderwood et al., 2003) – including Dok1 and integrincytoplasmic-domain-associated protein 1 (ICAP1) – and these can compete with talin for binding to integrin and so can impair activation

ITGB1BP1 (Integrin beta-1-binding protein 1) down-regulates the activity of [this complex] by binding.
  Evidence (PMID 19118207; Homo sapiens): Integrins also bind to many PTBdomain-containing proteins (Calderwood et al., 2003) – including Dok1 and integrincytoplasmic-domain-associated protein 1 (ICAP1) – and these can compete with talin for binding to integrin and so can impair activation

ITGA3 (Integrin alpha-3) is a component of [this complex].
  Evidence (PMID 16988024): Integrins are one of the major families of cell adhesion receptors (Humphries, 2000; Hynes, 2002). All integrins are non-covalently-linked, heterodimeric molecules containing an α and a β subunit. Both subunits are type I transmembrane proteins, containing large extracellular domains and mostly short cytoplasmic domains (Springer and Wang, 2004; Arnaout et al., 2005). Mammalian genomes contain 18 α subunit and 8 β subunit genes, and to date 24 different α,β combinations have been identified at the protein level. Although some subunits only appear in a single heterodimer, twelve integrins contain the β1 subunit, and five contain αV.

ITGB1 (Integrin beta-1) is a component of [this complex].
  Evidence (PMID 16988024): Integrins are one of the major families of cell adhesion receptors (Humphries, 2000; Hynes, 2002). All integrins are non-covalently-linked, heterodimeric molecules containing an α and a β subunit. Both subunits are type I transmembrane proteins, containing large extracellular domains and mostly short cytoplasmic domains (Springer and Wang, 2004; Arnaout et al., 2005). Mammalian genomes contain 18 α subunit and 8 β subunit genes, and to date 24 different α,β combinations have been identified at the protein level. Although some subunits only appear in a single heterodimer, twelve integrins contain the β1 subunit, and five contain αV.

Regulated entity: A3/b1 integrin
Identifier: SIGNOR-C161
Members: ITGB1, ITGA3